Berzins2022 - Crypthecodinium cohnii medium scale model (BioModels MODEL2112300001): beta-Alanine metabolism
Organism: Crypthecodinium cohnii
2 reactions.

1. Aspartate 1-decarboxylase, EC 4.1.1.11, 4.1.1.15
   L-Aspartate <=> CO2 + beta-Alanine  (cytoplasm)
   Rhea 19500; KEGG R00489
   Note: Included by getKEGGModelForOrganism (using HMMs)

2. Pantothenate synthase, EC 6.3.2.1
   ATP + beta-Alanine + (R)-Pantoate <=> Diphosphate + AMP + H+ + Pantothenate  (cytoplasm)
   Rhea 10915; KEGG R02473
   Note: Included by getKEGGModelForOrganism (using HMMs)